Regulated entity: PAX7/MLL2 complex
Type: complex
Organism: Homo sapiens
Identifier: SIGNOR-C91
Members: PAX7, MLL2 complex

Curated causal relations that act on it:
- MLL2 complex (complex: KMT2D, MLL/SET subcomplex) is a component of PAX7/MLL2 complex (complex).
  Evidence (PMID 22863532; Homo sapiens, satellite cell, muscle, skeletal muscle): Carm1 specifically methylates multiple arginines in the n-terminus of pax7. Methylated pax7 directly binds the c-terminal cleavage forms of the trithorax proteins mll1/2 resulting in the recruitment of the ash2l:mll1/2:wdr5:rbbp5 histone h3k4 methyltransferase complex to regulatory enhancers and the proximal promoter of myf5.
- PAX7 (Paired box protein Pax-7) is a component of PAX7/MLL2 complex (complex).
  Evidence (PMID 22863532; Homo sapiens, satellite cell, muscle, skeletal muscle): Carm1 specifically methylates multiple arginines in the n-terminus of pax7. Methylated pax7 directly binds the c-terminal cleavage forms of the trithorax proteins mll1/2 resulting in the recruitment of the ash2l:mll1/2:wdr5:rbbp5 histone h3k4 methyltransferase complex to regulatory enhancers and the proximal promoter of myf5.